Organism: Pseudomonas aeruginosa PAO1
Location: Cytoplasmic
General function: regulation of transcription, DNA-templated
Specific function: sequence-specific DNA binding transcription factor activity

Gene Ontology
Function: sequence-specific DNA binding transcription factor activity
Process: regulation of transcription, DNA-templated

Protein: probable transcriptional regulator (PA1859)